isoflavonoid biosynthesis II

Organisms with evidence: Glycine max, Populus trichocarpa, Cicer arietinum, Gerbera hybrid cultivar, Glycyrrhiza echinata, Glycyrrhiza glabra, Medicago sativa, Petroselinum crispum, Pueraria montana, Trifolium pratense
Source: PlantCyc 17.0

Identifier: PWY-2083
Pathway class: Isoflavonoid Phytoalexin Biosynthesis; Isoflavonoid Biosynthesis
Part of: superpathway of isoflavonoids (via naringenin)
Linked pathways: biochanin-A -> biochanin A conjugates interconversion; genistein -> wighteone and luteone biosynthesis -> genistein conjugates interconversion; (2S)-naringenin -> flavonoid biosynthesis; (2S)-liquiritigenin -> isoflavonoid biosynthesis I
Expected taxonomic range: Fabaceae
References: PMID 10375412, 12872984, 12031439, 11027726, 3956488, 3384815, 16713650

Summary:
Isoflavones represent the largest group of natural isoflavonoids, with some 364 known aglycones reported. Their synthesis from flavanones is catalyzed by isoflavone synthase, a cytochrome P450 - dependent monooxygenase. Isoflavones (daidzein, genistein) are common precursor in the biosynthesis of antimicrobial phytoalexins (de novo synthesis) and phytoanticipins (pre-formed infectional inhibitors) in legumes. They also play a major role in establishing the symbiotic relationship between the plant and rhizobial bacteria as chemoattractants for the bacteria and inducers of nod gene expression.

Reaction steps:
1. (2S)-naringenin + 2-oxoglutarate + dioxygen => apigenin + succinate + CO2 + H2O + H+ (EC 1.14.20.5; RXN-7686)
   enzyme: flavone synthase [Equisetum arvense], encoded by FNS; evidence: PMID 21353683. Note: Enzyme extract from infertile shoots of E. arvense was gel filtered and the fraction was radioactively labeled for flavonoid products. The enzyme fractions were then analyzed on TLC and autoradiography followed by biochemical characterization. The addition of Fe2+, 2 oxolgutarate and ascorbate to the labeled naringenin produced the different flavonoids the direct desaturation of naringenin is catalyzed by flavone synthase (FNS) to form apigenin. This is first report of the isolation of FNS from a in a non apiaceae member.
   enzyme: naringenin 2-oxoglutarate oxygen oxidoreductase [Oryza sativa], encoded by FNS I-1; evidence: PMID 18304453. Note: Utilizing the sequence of the Petroselinum crispum flavone synthase I the TIGR rice index was screened and a gene (FNS I-1) encoding a rice flavone synthase I identified. The cDNA was cloned, expressed in Escherichia coli and the protein purified to homogeneity. The flavone synthase I catalyzed efficiently the introduction of the double bond (C2-C3) to the flavanone (S)-naringenin producing the flavone apigenin in the process. The (R)-naringenin was only converted at 13% of the catalytic activity of (S)-naringenin. The FNS I-1 from rice is the first flavone synthase I characterized outside the Apiaceae family.
   enzyme: flavone synthase [Glycyrrhiza echinata], encoded by PcFSI; inhibited by Zn2+, Cu2+, 2,4-pyridinedicarboxylate; evidence: PMID 11524111
2. (2S)-naringenin + a reduced [NADPH-hemoprotein reductase] + dioxygen => apigenin + an oxidized [NADPH-hemoprotein reductase] + H2O + H+ (EC 1.14.19.76; RXN-7650)
   enzyme: apigenin synthase [Oryza sativa], encoded by CYP93G1 (Os04g0101400); evidence: PMID 24843076. Note: In dicots, genes encoding EC 1.14.14.162, flavanone 2-hydroxylase and EC 1.14.19.76, flavone synthase II are very similar. A BLASTP search of the rice proteome for sequences with closest homology to CYP93G2, which encodes a flavanone 2-hydroxylase, identifed the CYP93G1 gene as a potential candidate for encoding EC 1.14.19.76, flavone synthase II. Like CYP93G2, with which it shares 60% identity, the CYP93G1 gene encodes a cytochrome P450 protein containing diagnostic signatures of a Pro hinge region, an oxygen-binding pocket, and a heme-binding motif. To characterize the protein, the coding region of the gene was expressed in the yeast Saccharomyces cerevisiae, and microsomes prepared from recombinant yeast cells were incubated with flavanone substrates in the presence of NADPH. CYP93G1-expressing microsomes catalyzed the conversion of (2S)-naringenin to apigenin and (2S)-eriodictyol to luteolin. In addition, the coding sequence of CYP93G1 was placed under the control of the cauliflower mosaic virus 35S promoter and transformed into the Arabidopsis thaliana transparent F3H mutant, which lacks EC 1.14.11.9, flavanone 3-dioxygenase. In addition, rice genes encoding EC 1.14.20.5, flavone synthase I were also transformed into the mutants. HPLC-MS/MS analysis detected the presence of the flavones apigenin, luteolin, and chrysoeriol (which are not naturally present in Arabidopsis) only in the CYP93G1 transgenic plants. The plants also contained different O-glycosides of the flavones. A mutant rice line lacking the gene function was derived from a hemizygous insertion parent that harbors a T-DNA insertion in the second exon of the gene. The mutants lacked tricin and its O-glycosides, and instead showed significant increases (2- to 60-fold) in the accumulation of different flavone C-glycosides. Thus CYP93G1 is essential for the biosynthesis of tricin-derived metabolites.
   enzyme: flavone synthase [Glycyrrhiza echinata], encoded by CYP93B2; inhibited by ancymidol, Fe2+; evidence: PMID 10652133. Note: The cDNA encoding flavone synthase II (CYP93B2) was isolated from Gerbera hybrida and its molecular function determined in yeast following recombinant expression of the protein. It has been shown for the first time that a gene (FNS) is directly correlated with an enzyme activity allocated to flavone biosynthesis but only in lines with dominant wild-type alleles and not recessive alleles (fns fns). The enzyme is an cytochrome P450 dependent monooxygenase catalyzing the 2,3-desaturation of flavanones such as naringenin and eriodictyol to form the corresponding flavones apigenin and luteolin, respectively.
   enzyme: apigenin synthase [Ocimum basilicum], encoded by CYP93B23; evidence: PMID 23184958. Note: CYP93B23 is a cytochrome p450 monooxygenase capabable of catalyzing the formation of apigenin from (2R)-naringenin when expressed in yeast microsomes. It also shows significantly lower levels of activty against sarukanetin (25%) and carthamidin-7-methyl ether (5%) while showing no activity against carthamidin-7-methyl ether under the same conditions.
3. apigenin + a reduced [NADPH-hemoprotein reductase] + H+ + dioxygen => (2R,3S)-2,4',5,7-tetrahydroxyisoflavanone + an oxidized [NADPH-hemoprotein reductase] + H2O (EC 1.14.14.87; RXN-7750)
   no enzyme is linked to this step in the database
   follows step 1
4. (2S)-naringenin + dioxygen + a reduced [NADPH-hemoprotein reductase] => (2R,3S)-2,4',5,7-tetrahydroxyisoflavanone + an oxidized [NADPH-hemoprotein reductase] + H2O (EC 1.14.14.87; RXN-1541)
   enzyme: naringenin,NADPH:oxygen oxidoreductase [Glycine max], encoded by IFS1; inhibited by ancymidol, ketoconazole, tetcyclacis, 1-(4-trifluormethyl)-2-(1,2,4-triazolyl-(1) )-3-(5-methyl-l,3-dioxan-5-yl)-propen-3-ol
   enzyme: naringenin 2-hydroxylase [Oryza sativa], encoded by CYP93G2; evidence: PMID 20647377. Note: The P450 monoxygenase CYP93G2 was analyzed by recombinant enzyme assays and with transgenic arabidopsis and in a CYP93G2 T-DNA insertion mutant rice. The expressed protein is closely related to Sorghum CYP93G3 with 69.7% sequence identity, has 518 amino acids with a signature sequences of a pro hinge region, an oxygen-binding pocket and a heme-binding motif of P450 enzymes.
   follows step 2, 1
5. (2R,3S)-2,4',5,7-tetrahydroxyisoflavanone + S-adenosyl-L-methionine => (2R,3S)-2,5,7-trihydroxy-4'-methoxyisoflavanone + S-adenosyl-L-homocysteine (EC 2.1.1; RXN-5501)
   enzyme: 2-hydroxyisoflavanone naringenin 4'-O-methyltransferase [Glycyrrhiza echinata], gene not recorded; evidence: PMID 15734910. Note: Reactions that produce the reactant and utilize the product of the reaction catalyzed by this putative enzyme are present in Glycyrrhiza echinata [PMID 10557230, 15734910]. This suggests that this reaction occurs in this species, carried out by a hydroxyisoflavanone 4'-O-methyltransferase, but this enzymatic activity has not been demonstrated to date. Nor have any feeding studies shown the conversion 2-hydroxyisoflavanone naringen to 2,5,7-trihydroxy-4'-methoxyisoflavanone. But, this product can be converted to biochanin A by the HDIM enzyme from Glycyrrhiza echinata.
   follows step 3
6. (2R,3S)-2,5,7-trihydroxy-4'-methoxyisoflavanone => biochanin-A + H2O (RXN-5502)
   enzyme: 2,7,5-trihydroxy-4'-methoxyisoflavanone dehydratase [Glycyrrhiza echinata], encoded by HIDM
7. (2R,3S)-2,4',5,7-tetrahydroxyisoflavanone => genistein + H2O (EC 4.2.1.105; RXN-3303)
   enzyme: 2-hydroxyisoflavanone naringenin hydro-lyase (genistein-forming) [Glycine max], encoded by HIDH
   enzyme: 2-hydroxyisoflavanone dehydratase [Glycyrrhiza echinata], gene not recorded
   follows step 3, 4
8. genistein + S-adenosyl-L-methionine => biochanin-A + S-adenosyl-L-homocysteine (EC 2.1.1.46; RXN-3645)
   enzyme: genistein 4'-O-methyltransferase [Dianthus caryophyllus], gene not recorded (protein flavonoid 4'-O-methyltransferase); inhibited by iodoacetamide, mercuriphenyl acetate; evidence: PMID 12899699. Note: A O-methyltransferase activity which specifically O-methylated the 4'-position (B-ring) of flavonoids was identified, purified to homogeneity and characterized from tissues of Dianthus caryophyllus. The activity of the flavonoid 4'-O-methyltransferase was inducible and increased significantly after tissue inoculation with the phytopathogenic fungus Fusarium oxysporum f. sp. Dianthi (Fod). The 4'-O-methyltransferase did not act on hydroxybenzoic acids and hydroxycinnamic acids and also showed no activity with flavonoid substrates having an contiguous hydroxyl group next to the hydroxylated 4'-position such as quercetin. The best in vitro substrate for the flavonoid 4'-O-methyltransferase was kaempferol yielding kaempferide followed by apigenin producing acacetin. With considerably lower efficiency genistein was accepted as substrate forming biochanin-A. However, the unusual activity of an OMT with isoflavones and the observed methylation at the 4'-position of polyglycosylated derivatives of kaempferol emphasizes the importance of the sole hydroxyl group at 4' for substrate recognition and binding. The enzyme reaction was characterized as a bi-substrate reaction indicating a Ping-Pong mechanism. The enzyme was proposed to be involved in plant defense rather than playing a structural role as it catalyzes kaempferide an precursor of the Dianthus phytoalexin kaempferide triglycoside.
   enzyme: isoflavone-4'-O-methyltransferase [Glycyrrhiza echinata], gene not recorded
9. biochanin-A + dioxygen + a reduced [NADPH-hemoprotein reductase] => pratensein + an oxidized [NADPH-hemoprotein reductase] + H2O (EC 1.14.14.88; RXN-3761)
   enzyme: isoflavone 3'-hydroxylase [Glycyrrhiza echinata], gene not recorded; activated by BAS 110 (allosteric), juglone (allosteric), tetcyclacis (allosteric)
   follows step 6
10. genistein + S-adenosyl-L-methionine => prunetin + S-adenosyl-L-homocysteine (EC 2.1.1.150; RXN-3642)
   enzyme: isoflavone-7-O-methyltransferase [Glycyrrhiza echinata], gene not recorded
   follows step 7

Genes (10): FNS, FNS I-1, PcFSI, CYP93G1, CYP93B2, CYP93B23, IFS1, CYP93G2, HIDM, HIDH
